MNXR168292: 23S rRNA (cytidine(1920)-2'-O)-methyltransferase

Reaction: cytidine(1920) in 23S rRNA + S-adenosyl-L-methionine = 2'-O-methylcytidine(1920) in 23S rRNA + S-adenosyl-L-homocysteine
Not balanced or not checked.
Compounds:
- cytidine(1920) in 23S rRNA (MNXM1090103; rheaG:10403)
- S-adenosyl-L-methionine (MNXM1363767; chebi:59789), C15H23N6O5S, charge 1, SMILES C[S+](CC[C@H]([NH3+])C(=O)[O-])C[C@H]1O[C@@H](N2C=NC3=C2N=CN=C3N)[C@H](O)[C@@H]1O
- 2'-O-methylcytidine(1920) in 23S rRNA (MNXM1090104; rheaG:10404)
- S-adenosyl-L-homocysteine (MNXM1102167; chebi:57856), C14H20N6O5S, charge 0, SMILES NC1=NC=NC2=C1N=CN2[C@@H]1O[C@H](CSCC[C@H]([NH3+])C(=O)[O-])[C@@H](O)[C@H]1O
EC numbers: 2.1.1.226 (23S rRNA (cytidine(1920)-2'-O)-methyltransferase)

The same reaction in each source database:
- Rhea 43200: cytidine(1920) in 23S rRNA + S-adenosyl-L-methionine = 2'-O-methylcytidine(1920) in 23S rRNA + S-adenosyl-L-homocysteine + H(+)
